phenyl-N-tert-butylnitrone
Mus musculus, Comparative Toxicogenomics Database, MeSH C029217

Phenyl-N-tert-butylnitrone results in decreased expression of protein:
- C3, Hc (PMID 23199288)

Phenyl-N-tert-butylnitrone results in decreased expression of mRNA:
- C3 (PMID 23199288)

Interactions in context:
- phenyl-N-tert-butylnitrone inhibits the reaction [Methanol results in increased expression of CYBA mRNA] (PMID 25726414)
- phenyl-N-tert-butylnitrone inhibits the reaction [Lipopolysaccharides results in decreased expression of CYP3A11 mRNA] (PMID 15976188)
- phenyl-N-tert-butylnitrone inhibits the reaction [[Lipopolysaccharides co-treated with IFNG protein] results in increased expression of NOS2 mRNA] (PMID 12794164)
- phenyl-N-tert-butylnitrone inhibits the reaction [[Lipopolysaccharides co-treated with IFNG protein] results in increased expression of NOS2 protein] (PMID 12794164)
- phenyl-N-tert-butylnitrone inhibits the reaction [Palmitic Acid promotes the reaction [Cadmium results in increased expression of METTL3 protein]] (PMID 36084736)
- phenyl-N-tert-butylnitrone inhibits the reaction [Palmitic Acid promotes the reaction [Cadmium results in increased expression of NOX4 protein]] (PMID 36084736)
- phenyl-N-tert-butylnitrone inhibits the reaction [Lipopolysaccharides results in decreased expression of NR1I2 mRNA] (PMID 15976188)
- phenyl-N-tert-butylnitrone inhibits the reaction [OGG1 mutant form results in increased susceptibility to Ethanol] (PMID 25354798)
- phenyl-N-tert-butylnitrone inhibits the reaction [Capsaicin results in decreased activity of SOD2 protein] (PMID 19129394)
- phenyl-N-tert-butylnitrone inhibits the reaction [Capsaicin results in increased expression of SOD2 protein modified form] (PMID 19129394)
- phenyl-N-tert-butylnitrone inhibits the reaction [Palmitic Acid promotes the reaction [Cadmium results in decreased expression of STRA8 mRNA]] (PMID 36084736)
- phenyl-N-tert-butylnitrone inhibits the reaction [Capsaicin results in increased expression of TNFRSF1A protein] (PMID 19531269)
- phenyl-N-tert-butylnitrone inhibits the reaction [resiniferatoxin results in increased expression of TNFRSF1A protein] (PMID 19531269)
- phenyl-N-tert-butylnitrone inhibits the reaction [Palmitic Acid promotes the reaction [Cadmium results in increased expression of YTHDF2 protein]] (PMID 36084736)

Effects on cell and tissue processes:
- phenyl-N-tert-butylnitrone inhibits the reaction [[OGG1 mutant form results in increased susceptibility to Ethanol] which results in decreased anterior neuropore closure], in Embryonic Structures (PMID 25354798)
- phenyl-N-tert-butylnitrone promotes the reaction [decursin inhibits the reaction [[Streptozocin results in increased sensory perception of pain] which results in increased detection of mechanical stimulus involved in sensory perception of pain]], in Foot (PMID 39299373)
- phenyl-N-tert-butylnitrone promotes the reaction [decursin inhibits the reaction [[Streptozocin results in increased sensory perception of pain] which results in increased detection of temperature stimulus involved in sensory perception of pain]], in Foot (PMID 39299373)
- phenyl-N-tert-butylnitrone inhibits the reaction [Cocaine results in increased membrane lipid catabolic process], in Embryo, Mammalian (PMID 8059426)
- phenyl-N-tert-butylnitrone inhibits the reaction [Methanol results in increased protein oxidation], in Embryo, Mammalian (PMID 25726414)
- phenyl-N-tert-butylnitrone inhibits the reaction [[[Cadmium co-treated with Palmitic Acid] results in increased reactive oxygen species metabolic process] which results in increased abundance of Reactive Oxygen Species], in Spermatocytes, Cell Line, Transformed (PMID 36084736)
- phenyl-N-tert-butylnitrone inhibits the reaction [Cocaine results in increased response to oxidative stress], in Embryo, Mammalian (PMID 8059426)
- phenyl-N-tert-butylnitrone inhibits the reaction [Palmitic Acid promotes the reaction [[Cadmium results in increased RNA modification] which results in increased abundance of N-methyladenosine]], in Spermatocytes, Cell Line, Transformed (PMID 36084736)
- phenyl-N-tert-butylnitrone inhibits the reaction [[OGG1 mutant form results in increased susceptibility to Ethanol] which results in decreased somite development], in Embryonic Structures (PMID 25354798)
- phenyl-N-tert-butylnitrone inhibits the reaction [Cocaine results in increased vasodilation], in Embryo, Mammalian (PMID 8059426)
